MNXR165126: reaction in the MetaNetX namespace

Reaction: NADH (MNXM10) + O2 (MNXM735438) + 6-Hydroxypicolinic acid (MNXM819538) = 3,6-dihydroxypicolinate (MNXM819539) + NAD(+) (MNXM8) + H2O (WATER)
Mass and charge balanced.
Compounds:
- NADH (MNXM10; chebi:57945), C21H27N7O14P2, charge -2, SMILES NC(=O)C1=CN([C@@H]2O[C@H](COP(=O)([O-])OP(=O)([O-])OC[C@H]3O[C@@H](N4C=NC5=C4N=CN=C5N)[C@H](O)[C@@H]3O)[C@@H](O)[C@H]2O)C=CC1
- O2 (MNXM735438; chebi:15379), O2, charge 0, SMILES O=O
- 6-Hydroxypicolinic acid (MNXM819538; chebi:169992), C6H5NO3, charge 0, SMILES O=C1C=CC=C(C(=O)O)N1
- 3,6-dihydroxypicolinate (MNXM819539; metacycM:CPD-22506), C6H4NO4, charge -1, SMILES O=C([O-])C1=C(O)C=CC(O)=N1
- NAD(+) (MNXM8; chebi:57540), C21H26N7O14P2, charge -1, SMILES NC(=O)C1=CC=C[N+]([C@@H]2O[C@H](COP(=O)([O-])OP(=O)([O-])OC[C@H]3O[C@@H](N4C=NC5=C4N=CN=C5N)[C@H](O)[C@@H]3O)[C@@H](O)[C@H]2O)=C1
- H2O (WATER; mnx:WATER), H2O, charge 0, SMILES [H]O[H]
EC numbers: 1.14.13

The same reaction in each source database:
- MetaCyc RXN-20886: 6-hydroxypicolinate + dioxygen + NADH + H+ => 3,6-dihydroxypicolinate + H2O + NAD+
